Organism: Homo sapiens
EC: 2.7.7.49, 3.1.26.4
Specific function: Early post-infection, the reverse transcriptase converts the viral RNA genome into double-stranded viral DNA. The RNase H domain of the reverse transcriptase performs two functions. It degrades the RNA template and specifically removes the RNA primer from the RNA/DNA hybrid. Following nuclear import, the integrase catalyzes the insertion of the linear, double-stranded viral DNA into the host cell chromosome. Endogenous Pol proteins may have kept, lost or modified their original function during evolution.

Reactions
Deoxynucleoside triphosphate + DNA(n) = Pyrophosphate + DNA(n + 1) (experimental data)

Associated metabolites
Pyrophosphate

Gene Ontology
Biological process: nucleic acid phosphodiester bond hydrolysis; RNA-dependent DNA replication; DNA integration
Molecular function: DNA binding; RNA binding; ribonuclease H activity; RNA-directed DNA polymerase activity; zinc ion binding; metal ion binding

Protein: HERV-K_1q23.3 provirus ancestral Pol protein (gene ERVK-18, UniProt Q9QC07, HMDBP11893); also called HERV-K(C1a) Pol protein, HERV-K110 Pol protein, HERV-K18 Pol protein